# Deleted entry
EC 3.5.1.80
Class: Hydrolases > Acting on carbon-nitrogen bonds, other than peptide bonds > In linear amides

## Comment
Deleted entry: N-acetylgalactosamine-6-phosphate deacetylase. Identical to EC 3.5.1.25, N-acetylglucosamine-6-phosphate deacetylase

## History
EC 3.5.1.80 created 1999, deleted 2002
